Reaction: UDP (MNXM1102128) + Pregnenolone 3beta-D-glucoside (MNXM168907) = UDP-alpha-D-glucose (MNXM1364019) + pregnenolone (MNXM735193)
Not balanced or not checked.
Compounds:
- UDP (MNXM1102128; chebi:58223), C9H11N2O12P2, charge -3, SMILES O=C1C=CN([C@@H]2O[C@H](COP(=O)([O-])OP(=O)([O-])[O-])[C@@H](O)[C@H]2O)C(=O)N1
- Pregnenolone 3beta-D-glucoside (MNXM168907; sabiorkM:25283)
- UDP-alpha-D-glucose (MNXM1364019; chebi:58885), C15H22N2O17P2, charge -2, SMILES O=C1C=CN([C@@H]2O[C@H](COP(=O)([O-])OP(=O)([O-])O[C@H]3O[C@H](CO)[C@@H](O)[C@H](O)[C@H]3O)[C@@H](O)[C@H]2O)C(=O)N1
- pregnenolone (MNXM735193; chebi:16581), C21H32O2, charge 0, SMILES CC(=O)[C@H]1CC[C@H]2[C@@H]3CC=C4C[C@@H](O)CC[C@]4(C)[C@H]3CC[C@]12C

The same reaction in each source database:
- SABIO-RK: UDPglucose + Pregnenolone = UDP + Pregnenolone 3beta-D-glucoside

Names: sterol 3beta-glucosyltransferase
EC numbers: 2.4.1.173 (sterol 3beta-glucosyltransferase)
Source identifiers: SABIO-RK 10345
MetaNetX MNXR144311
